Relations of Homo sapiens ATP7A in Comparative Toxicogenomics Database, through Pathway Commons
Gene-to-gene relations here were derived automatically, often by joining two papers through a shared chemical. They need not mean that one gene acts on the other.

ATP7A catalyses a step that follows the step catalysed by ABCB1 [PMID 15861398, 17510416]; ABCG2 [PMID 17510416, 19232821]; AKR1B1 [PMID 17510416, 37257577]; ATOX1 [PMID 16397091, 17975309, 18779302, 18779306, 19205902, 21034850 and 1 more]; ATP7B [PMID 16397091, 16549536, 17975309, 18779302, 18779306, 19205902 and 4 more]; CES2 [PMID 11716702, 12171891, 15592324, 16203781, 16271446, 17510416]; CLDN3 [PMID 16397091, 17975309, 18779302, 18779306, 19205902, 21034850 and 1 more]; CLDN4 [PMID 16397091, 17975309, 18779302, 18779306, 19205902, 21034850 and 1 more]; MTHFR [PMID 16397091, 17975309, 18779302, 18779306, 19205902, 21034850 and 1 more]; SCO1 [PMID 16397091, 17975309, 18779302, 18779306, 19205902, 21034850 and 1 more]; SCO2 [PMID 16397091, 17975309, 18779302, 18779306, 19205902, 21034850 and 2 more]; SELENBP1 [PMID 16397091, 17975309, 18779302, 18779306, 19205902, 21034850 and 1 more]; SLC22A4 [PMID 17510416, 37453608]; SLC22A5 [PMID 17510416, 37453608]; SLC29A4 [PMID 17510416, 37453608]; SLC31A1 [PMID 16397091, 17975309, 18779302, 18779306, 19205902, 21034850 and 2 more]; SLC31A2 [PMID 16397091, 17975309, 18779302, 18779306, 19205902, 21034850 and 1 more]; SLC9A1 [PMID 17510416]; SMIM1 [PMID 16397091, 17975309, 18779302, 18779306, 19205902, 21034850 and 1 more].
ATP7A catalyses a step that precedes the step catalysed by ARF1 [PMID 11350187, 14985339, 15467011, 15923132, 21034850, 21336677 and 5 more]; ATP7B [PMID 11350187, 14985339, 15467011, 15923132, 17975309, 18779302 and 7 more]; CLU [PMID 11350187, 14985339, 15467011, 15923132, 21242307, 21336677 and 5 more]; GLRX [PMID 11350187, 14985339, 15467011, 15923132, 21336677, 23345593 and 5 more]; GPX1 [PMID 8428933, 15184668, 29058724]; GPX2 [PMID 8428933, 29058724]; GSTP1 [PMID 15231573, 29058724]; GSTZ1 [PMID 1846734, 29058724]; ITGAV [PMID 11350187, 14985339, 15467011, 15923132, 21336677, 23345593 and 5 more]; MPO [PMID 29058724, 34085520]; NGB [PMID 11350187, 14985339, 15467011, 15923132, 19154338, 21336677 and 5 more]; PSEN1 [PMID 11350187, 14985339, 15467011, 15923132, 21239495, 21336677 and 5 more]; SLC11A2 [PMID 11350187, 14985339, 15467011, 15923132, 21336677, 23345593 and 5 more]; SLC31A1 [PMID 11350187, 11391004, 12177073, 12501239, 12872841, 14976198 and 32 more]; SLC31A2 [PMID 11350187, 14985339, 15467011, 15923132, 17944601, 21336677 and 5 more]; SOD1 [PMID 19243126, 29058724]; SOD2 [PMID 22429591, 29058724]; STX5 [PMID 11350187, 14985339, 15467011, 15923132, 21188142, 21336677 and 5 more].
ATP7A changes the state of A1BG [PMID 11350187, 14985339, 15467011, 15923132, 21336677, 23345593 and 5 more]; A2M [PMID 11350187, 14985339, 15467011, 15923132, 21336677, 23345593 and 5 more]; ACTG1 [PMID 11350187, 14985339, 15359738, 15467011, 15923132, 21336677 and 5 more]; ACY1 [PMID 11350187, 14985339, 15359738, 15467011, 15923132, 21336677 and 5 more]; ADRB2 [PMID 11350187, 14985339, 15467011, 15923132, 16567806, 21336677 and 5 more]; AFM [PMID 11350187, 14985339, 15467011, 15923132, 21336677, 23345593 and 5 more]; AGT [PMID 11350187, 14985339, 15467011, 15923132, 21336677, 23345593 and 5 more]; AHSG [PMID 11350187, 14985339, 15467011, 15923132, 21336677, 23345593 and 5 more]; AKR1A1 [PMID 11350187, 14985339, 15359738, 15467011, 15923132, 21336677 and 5 more]; AKT1 [PMID 29058724, 30296409]; ALB [PMID 11350187, 11396981, 12434198, 14534351, 14985339, 15359738 and 14 more]; ALDH1A1 [PMID 11350187, 14985339, 15359738, 15467011, 15923132, 21336677 and 5 more]; AMY1A [PMID 29058724, 32714076]; ANXA1 [PMID 11350187, 14534351, 14985339, 15467011, 15923132, 21336677 and 5 more]; ANXA4 [PMID 11350187, 14534351, 14985339, 15359738, 15467011, 15923132 and 6 more]; ANXA5 [PMID 11350187, 14985339, 15359738, 15467011, 15923132, 21336677 and 5 more]; AOC1 [PMID 11350187, 12072962, 14985339, 15467011, 15923132, 21336677 and 5 more]; APCS [PMID 11350187, 14985339, 15467011, 15923132, 21336677, 23345593 and 5 more]; APLP1 [PMID 11350187, 14985339, 15467011, 15923132, 21336677, 23345593 and 5 more]; APLP2 [PMID 11350187, 11784781, 14985339, 15467011, 15923132, 17396163 and 7 more]; APOA1 [PMID 11350187, 14985339, 15467011, 15923132, 21336677, 23345593 and 5 more]; APOA2 [PMID 11350187, 14985339, 15467011, 15923132, 21336677, 23345593 and 5 more]; APOA4 [PMID 11350187, 14985339, 15467011, 15923132, 21336677, 23345593 and 5 more]; APOB [PMID 11350187, 14985339, 15467011, 15923132, 21336677, 23345593 and 5 more]; APOC2 [PMID 11350187, 14985339, 15467011, 15923132, 21336677, 23345593 and 5 more].
ATP7A changes the state of APOC3 [PMID 11350187, 14985339, 15467011, 15923132, 21336677, 23345593 and 5 more]; APOD [PMID 11350187, 14985339, 15467011, 15923132, 21336677, 23345593 and 5 more]; APOE [PMID 11350187, 14985339, 15467011, 15923132, 21336677, 23345593 and 5 more]; APOH [PMID 11350187, 14985339, 15467011, 15923132, 21336677, 23345593 and 5 more]; APP [PMID 7913895, 11350187, 11784781, 12192006, 12572668, 14985339 and 31 more]; AS3MT [PMID 27721063, 29058724]; ATM [PMID 29058724, 30296409]; ATOX1 [PMID 8615367, 10425169, 11350187, 14985339, 15467011, 15923132 and 26 more]; ATP7B [PMID 11350187, 14985339, 15467011, 15923132, 16571664, 16632204 and 13 more]; AZGP1 [PMID 11350187, 14985339, 15467011, 15923132, 21336677, 23345593 and 5 more]; B2M [PMID 11350187, 14985339, 15467011, 15923132, 16513784, 17254602 and 6 more]; BDNF [PMID 11350187, 14985339, 15467011, 15923132, 21336677, 23135810 and 5 more]; BECN1 [PMID 20525898, 29058724]; BID [PMID 11350187, 14985339, 15467011, 15799720, 15923132, 16157298 and 10 more]; BRD4 [PMID 24759736, 29058724]; C1QC [PMID 11350187, 14985339, 15467011, 15923132, 21336677, 23345593 and 5 more]; C1S [PMID 11350187, 14985339, 15467011, 15923132, 21336677, 23345593 and 5 more]; C3 [PMID 11350187, 14985339, 15467011, 15923132, 21336677, 23345593 and 5 more]; C4B [PMID 11350187, 14985339, 15467011, 15923132, 21336677, 23345593 and 5 more]; C4BPA [PMID 11350187, 14985339, 15467011, 15923132, 21336677, 23345593 and 5 more]; C5 [PMID 11350187, 14985339, 15467011, 15923132, 21336677, 23345593 and 5 more]; C6 [PMID 11350187, 14985339, 15467011, 15923132, 21336677, 23345593 and 5 more]; C8B [PMID 11350187, 14985339, 15467011, 15923132, 21336677, 23345593 and 5 more]; C9 [PMID 11350187, 14985339, 15467011, 15923132, 21336677, 23345593 and 5 more]; CALR [PMID 11350187, 14985339, 15359738, 15467011, 15923132, 21336677 and 5 more].
ATP7A changes the state of CASP3 [PMID 9989825, 10936186, 11350187, 12672908, 14505808, 14753751 and 46 more]; CASP7 [PMID 29058724, 34077701]; CASP9 [PMID 11350187, 12626342, 14985339, 15467011, 15876423, 15923132 and 14 more]; CAV1 [PMID 21705337, 25512378, 29058724]; CAVIN1 [PMID 21705337, 29058724]; CCL2 [PMID 18303122, 26766292, 29058724, 33491125]; CCL21 [PMID 29058724, 33491125]; CCL25 [PMID 29058724, 33491125]; CCL26 [PMID 29058724, 33491125]; CCL5 [PMID 11350187, 14985339, 15467011, 15923132, 21336677, 21963154 and 6 more]; CCS [PMID 11350187, 14985339, 15467011, 15736924, 15923132, 21336677 and 7 more]; CD59 [PMID 12361925, 17045307, 29058724]; CDH1 [PMID 18791180, 29058724]; CDH5 [PMID 24211779, 29058724]; CDKN1A [PMID 29058724, 29486183]; CEBPB [PMID 9378980, 29058724]; CFB [PMID 11350187, 14985339, 15467011, 15923132, 21336677, 23345593 and 5 more]; CFH [PMID 11350187, 14985339, 15467011, 15923132, 21336677, 23345593 and 5 more]; CFI [PMID 11350187, 14985339, 15467011, 15923132, 21336677, 23345593 and 5 more]; CFL1 [PMID 11350187, 14985339, 15359738, 15467011, 15923132, 21336677 and 5 more]; CLEC3B [PMID 11350187, 14985339, 15467011, 15923132, 21336677, 23345593 and 5 more]; CLIC1 [PMID 11350187, 14985339, 15359738, 15467011, 15923132, 21336677 and 5 more]; CLU [PMID 11350187, 14985339, 15467011, 15923132, 21242307, 21336677 and 7 more]; CP [PMID 11350187, 14985339, 15467011, 15923132, 16842975, 17242517 and 7 more]; CTNNB1 [PMID 24211779, 29058724].
ATP7A changes the state of CXCL1 [PMID 29058724, 33491125]; CXCL5 [PMID 29058724, 33491125]; CXCL6 [PMID 29058724, 33491125]; CXCL8 [PMID 8969274, 11350187, 14985339, 15337792, 15467011, 15923132 and 14 more]; CYB5R3 [PMID 11350187, 14985339, 15359738, 15467011, 15923132, 21336677 and 5 more]; CYCS [PMID 20525898, 29058724]; DDT [PMID 11350187, 14534351, 14985339, 15467011, 15923132, 21336677 and 5 more]; DKK4 [PMID 29058724, 33491125]; EDN1 [PMID 14623829, 20021702, 29058724]; EEF1A1 [PMID 11350187, 14534351, 14985339, 15467011, 15923132, 21336677 and 5 more]; EIF4A1 [PMID 11350187, 14985339, 15359738, 15467011, 15923132, 21336677 and 5 more]; EIF4E [PMID 9545260, 29058724]; EIF4EBP1 [PMID 9545260, 29058724]; EIF6 [PMID 11350187, 14534351, 14985339, 15467011, 15923132, 21336677 and 5 more]; ENO1 [PMID 11350187, 14985339, 15359738, 15467011, 15923132, 21336677 and 5 more]; F2 [PMID 11350187, 14985339, 15467011, 15923132, 21336677, 23345593 and 5 more]; F8 [PMID 11350187, 11513607, 14985339, 15467011, 15923132, 21336677 and 5 more]; FGF1 [PMID 11350187, 14985339, 15467011, 15923132, 16262243, 21336677 and 5 more]; FGF2 [PMID 8849686, 29058724]; FGFR1 [PMID 8849686, 29058724]; FN1 [PMID 11350187, 14985339, 15086456, 15467011, 15923132, 21336677 and 7 more]; GAPDH [PMID 11350187, 14534351, 14985339, 15359738, 15467011, 15923132 and 6 more]; GC [PMID 11350187, 14985339, 15467011, 15923132, 21336677, 23345593 and 5 more]; GLRA1 [PMID 11350187, 14985339, 15467011, 15923132, 16842826, 21336677 and 5 more]; GLRX [PMID 11350187, 14985339, 15467011, 15923132, 21336677, 23345593 and 5 more].
ATP7A changes the state of GOT1 [PMID 11350187, 14985339, 15359738, 15467011, 15923132, 21336677 and 5 more]; GPI [PMID 11350187, 14985339, 15359738, 15467011, 15923132, 21336677 and 5 more]; GSN [PMID 11350187, 14985339, 15467011, 15923132, 21336677, 23345593 and 5 more]; GSR [PMID 11350187, 14985339, 15359738, 15467011, 15923132, 21336677 and 5 more]; GSS [PMID 11350187, 14985339, 15359738, 15467011, 15923132, 21336677 and 5 more]; H1-5 [PMID 11350187, 14534351, 14985339, 15467011, 15923132, 21336677 and 5 more]; HBA1 [PMID 11350187, 14985339, 15467011, 15923132, 21336677, 23345593 and 5 more]; HBA2 [PMID 11350187, 14985339, 15467011, 15923132, 21336677, 23345593 and 5 more]; HBB [PMID 11350187, 14985339, 15467011, 15923132, 21336677, 23345593 and 5 more]; HDGF [PMID 11350187, 14534351, 14985339, 15359738, 15467011, 15923132 and 6 more]; HEPHL1 [PMID 11350187, 14985339, 15467011, 15923132, 20685892, 21336677 and 5 more]; HMGB1 [PMID 17513788, 29058724]; HMOX1 [PMID 21552291, 29058724]; HNRNPA2B1 [PMID 11350187, 14985339, 15359738, 15467011, 15923132, 21336677 and 5 more]; HNRNPH1 [PMID 11350187, 14985339, 15359738, 15467011, 15923132, 21336677 and 5 more]; HNRNPH3 [PMID 11350187, 14985339, 15359738, 15467011, 15923132, 21336677 and 5 more]; HNRNPK [PMID 11350187, 14985339, 15359738, 15467011, 15923132, 21336677 and 5 more]; HNRNPL [PMID 11350187, 14985339, 15359738, 15467011, 15923132, 21336677 and 5 more]; HP [PMID 11350187, 14985339, 15467011, 15923132, 21336677, 23345593 and 5 more]; HPR [PMID 11350187, 14985339, 15467011, 15923132, 21336677, 23345593 and 5 more]; HPRT1 [PMID 7508562, 22539617, 29058724]; HPX [PMID 11350187, 14985339, 15467011, 15923132, 21336677, 23345593 and 5 more]; HRAS [PMID 10334203, 11275476, 11350187, 14985339, 15467011, 15923132 and 6 more]; HRG [PMID 11350187, 14985339, 15467011, 15923132, 21336677, 23345593 and 5 more]; HSP90AA1 [PMID 11350187, 14985339, 15359738, 15467011, 15923132, 21336677 and 5 more].
ATP7A changes the state of HSP90B1 [PMID 11350187, 14534351, 14985339, 15467011, 15923132, 21336677 and 5 more]; HSPA1A [PMID 17513788, 29058724]; HSPA5 [PMID 11350187, 14534351, 14985339, 15359738, 15467011, 15923132 and 6 more]; HSPA8 [PMID 11350187, 14534351, 14985339, 15359738, 15467011, 15923132 and 6 more]; HSPD1 [PMID 11350187, 14534351, 14985339, 15359738, 15467011, 15923132 and 6 more]; HTT [PMID 11350187, 14985339, 15467011, 15923132, 17396163, 21336677 and 5 more]; IAPP [PMID 11350187, 14985339, 15467011, 15923132, 21336677, 23345593 and 5 more]; ICAM1 [PMID 28214884, 29058724]; IDH3A [PMID 11350187, 14985339, 15359738, 15467011, 15923132, 21336677 and 5 more]; IGFALS [PMID 11350187, 14985339, 15467011, 15923132, 21336677, 23345593 and 5 more]; IGH [PMID 11350187, 14985339, 15467011, 15923132, 21336677, 23345593 and 5 more]; IGHG1 [PMID 11350187, 14985339, 15467011, 15923132, 21336677, 23345593 and 5 more]; IGHG4 [PMID 11350187, 14985339, 15467011, 15923132, 21336677, 23345593 and 5 more]; IGHM [PMID 11350187, 14985339, 15467011, 15923132, 21336677, 23345593 and 5 more]; IGKV3-20 [PMID 11350187, 14985339, 15467011, 15923132, 21336677, 23345593 and 5 more]; IGL [PMID 11350187, 14985339, 15467011, 15923132, 21336677, 23345593 and 5 more]; IGLV3-21 [PMID 11350187, 14985339, 15467011, 15923132, 21336677, 23345593 and 5 more]; IKBKG [PMID 29058724, 30296409]; IL18 [PMID 18951874, 29058724]; IL1B [PMID 2107032, 11350187, 14985339, 15467011, 15923132, 21336677 and 7 more]; IL1R1 [PMID 16354686, 29058724]; IL22 [PMID 29058724, 33491125]; IL6 [PMID 2107032, 9378980, 10022265, 11350187, 14985339, 15467011 and 16 more]; IL6ST [PMID 29058724, 33491125]; ITIH1 [PMID 11350187, 14985339, 15467011, 15923132, 21336677, 23345593 and 5 more].
ATP7A changes the state of ITIH2 [PMID 11350187, 14985339, 15467011, 15923132, 21336677, 23345593 and 5 more]; ITIH4 [PMID 11350187, 14985339, 15467011, 15923132, 21336677, 23345593 and 5 more]; KEAP1 [PMID 25742418, 29058724]; KLRB1 [PMID 11350187, 14985339, 15467011, 15923132, 21336677, 21429825 and 5 more]; KNG1 [PMID 11350187, 14985339, 15467011, 15923132, 21336677, 23345593 and 5 more]; KRT1 [PMID 11350187, 14985339, 15467011, 15923132, 21336677, 23345593 and 5 more]; KRT10 [PMID 11350187, 14985339, 15467011, 15923132, 21336677, 23345593 and 5 more]; KRT2 [PMID 11350187, 14985339, 15467011, 15923132, 21336677, 23345593 and 5 more]; KRT8 [PMID 11350187, 14534351, 14985339, 15467011, 15923132, 21336677 and 5 more]; KRT9 [PMID 11350187, 14985339, 15467011, 15923132, 21336677, 23345593 and 5 more]; LATS1 [PMID 11350187, 14985339, 15467011, 15923132, 21336677, 23345593 and 5 more]; LATS2 [PMID 11350187, 14985339, 15467011, 15923132, 21336677, 23345593 and 5 more]; LDHA [PMID 11350187, 14985339, 15359738, 15467011, 15923132, 21336677 and 5 more]; LHB [PMID 29058724, 33491125]; LRG1 [PMID 11350187, 14985339, 15467011, 15923132, 21336677, 23345593 and 5 more]; LUM [PMID 11350187, 14985339, 15467011, 15923132, 21336677, 23345593 and 5 more]; LYAR [PMID 11350187, 14985339, 15359738, 15467011, 15923132, 21336677 and 5 more]; MAP2K7 [PMID 28939911, 29058724]; MAP3K5 [PMID 28939911, 29058724]; MDM2 [PMID 21552291, 29058724]; MIF [PMID 29058724, 33491125]; MMP2 [PMID 15531749, 29058724]; MMP9 [PMID 15531749, 29058724]; MT3 [PMID 11350187, 12072966, 12911326, 14985339, 15461142, 15467011 and 11 more]; MTF1 [PMID 11350187, 14985339, 15467011, 15923132, 21336677, 22057392 and 5 more].
ATP7A changes the state of MTOR [PMID 29058724, 30296409]; MYD88 [PMID 16354686, 29058724]; NEIL1 [PMID 11350187, 14985339, 15467011, 15923132, 20622253, 21336677 and 5 more]; NEIL2 [PMID 11350187, 14985339, 15467011, 15923132, 20622253, 21336677 and 5 more]; NFE2L2 [PMID 24866057, 29058724, 29486183]; NFKB1 [PMID 9378980, 9973483, 10022265, 11961005, 29058724]; NFKBIA [PMID 21347231, 29058724]; NME1 [PMID 11350187, 14534351, 14985339, 15359738, 15467011, 15923132 and 6 more]; NOS3 [PMID 19105596, 29058724]; NOTCH1 [PMID 25108166, 29058724]; P4HB [PMID 11350187, 14534351, 14985339, 15359738, 15467011, 15923132 and 6 more]; PARK7 [PMID 11350187, 14985339, 15467011, 15923132, 21336677, 23345593 and 5 more]; PARP1 [PMID 11350187, 14505808, 14985339, 15228596, 15467011, 15876423 and 24 more]; PDIA3 [PMID 11350187, 14534351, 14985339, 15359738, 15467011, 15923132 and 6 more]; PEBP1 [PMID 11350187, 14985339, 15359738, 15467011, 15923132, 21336677 and 5 more]; PFN1 [PMID 11350187, 14534351, 14985339, 15467011, 15923132, 21336677 and 5 more]; PGAM1 [PMID 11350187, 14985339, 15359738, 15467011, 15923132, 21336677 and 5 more]; PGK1 [PMID 11350187, 14985339, 15359738, 15467011, 15923132, 21336677 and 5 more]; PGLYRP2 [PMID 11350187, 14985339, 15467011, 15923132, 21336677, 23345593 and 5 more]; PIK3C3 [PMID 20525898, 29058724]; PKM [PMID 11350187, 14985339, 15359738, 15467011, 15923132, 21336677 and 5 more]; PLAT [PMID 11350187, 11681624, 14985339, 15467011, 15923132, 21336677 and 5 more]; PLG [PMID 11350187, 14985339, 15467011, 15923132, 21336677, 23345593 and 5 more]; PON1 [PMID 11350187, 14985339, 15467011, 15923132, 21336677, 23345593 and 5 more]; PPBP [PMID 11350187, 14985339, 15467011, 15923132, 21336677, 23345593 and 5 more].
ATP7A changes the state of PPIA [PMID 11350187, 14985339, 15359738, 15467011, 15923132, 21336677 and 5 more]; PRDX1 [PMID 11350187, 14534351, 14985339, 15359738, 15467011, 15923132 and 6 more]; PRDX2 [PMID 11350187, 14985339, 15359738, 15467011, 15923132, 21336677 and 5 more]; PRDX6 [PMID 11350187, 14985339, 15359738, 15467011, 15923132, 21336677 and 5 more]; PRL [PMID 6197504, 11350187, 14985339, 15467011, 15923132, 21336677 and 6 more]; PRLR [PMID 6197504, 11350187, 14985339, 15467011, 15923132, 21336677 and 5 more]; PRNP [PMID 11350187, 12482851, 12500977, 12572668, 12878182, 14519758 and 29 more]; PSME1 [PMID 11350187, 14985339, 15359738, 15467011, 15923132, 21336677 and 5 more]; PTGES3 [PMID 11350187, 14985339, 15359738, 15467011, 15923132, 21336677 and 5 more]; PTK2 [PMID 11181820, 11329530, 11350187, 12177198, 12472888, 12642403 and 62 more]; RACK1 [PMID 11350187, 14985339, 15359738, 15467011, 15923132, 21336677 and 5 more]; RANBP1 [PMID 11350187, 14985339, 15359738, 15467011, 15923132, 21336677 and 5 more]; RELA [PMID 9378980, 9973483, 10022265, 11961005, 24759736, 29058724]; RPS2 [PMID 11350187, 14985339, 15359738, 15467011, 15923132, 21336677 and 5 more]; RPSA [PMID 11350187, 14985339, 15359738, 15467011, 15923132, 21336677 and 5 more]; S100A13 [PMID 11350187, 14985339, 15467011, 15923132, 16262243, 16766622 and 6 more]; S100A2 [PMID 11350187, 14985339, 15467011, 15923132, 21336677, 21924240 and 5 more]; S100A4 [PMID 11350187, 14985339, 15467011, 15923132, 21336677, 21924240 and 5 more]; S100A8 [PMID 11350187, 14534351, 14985339, 15467011, 15923132, 21336677 and 5 more]; SCO1 [PMID 11350187, 14985339, 15467011, 15923132, 16735468, 17182746 and 6 more]; SELE [PMID 28214884, 29058724]; SERPINA1 [PMID 11350187, 14985339, 15467011, 15923132, 21336677, 23345593 and 5 more]; SERPINA3 [PMID 11350187, 14985339, 15467011, 15923132, 21336677, 23345593 and 5 more]; SERPINA4 [PMID 11350187, 14985339, 15467011, 15923132, 21336677, 23345593 and 5 more]; SERPINA6 [PMID 11350187, 14985339, 15467011, 15923132, 21336677, 23345593 and 5 more].
ATP7A changes the state of SERPINA7 [PMID 11350187, 14985339, 15467011, 15923132, 21336677, 23345593 and 5 more]; SERPINC1 [PMID 11350187, 14985339, 15467011, 15923132, 21336677, 23345593 and 5 more]; SERPIND1 [PMID 11350187, 14985339, 15467011, 15923132, 21336677, 23345593 and 5 more]; SERPINE1 [PMID 11350187, 11681624, 14985339, 15467011, 15923132, 21280128 and 6 more]; SERPINF1 [PMID 11350187, 14985339, 15467011, 15923132, 21336677, 23345593 and 5 more]; SERPINF2 [PMID 11350187, 14985339, 15467011, 15923132, 21336677, 23345593 and 5 more]; SERPING1 [PMID 11350187, 14985339, 15467011, 15923132, 21336677, 23345593 and 5 more]; SF3A2 [PMID 11350187, 14985339, 15359738, 15467011, 15923132, 21336677 and 5 more]; SFPQ [PMID 11350187, 14985339, 15359738, 15467011, 15923132, 21336677 and 5 more]; SIRT1 [PMID 25512378, 29058724]; SNCA [PMID 11350187, 14985339, 15467011, 15923132, 21336677, 22355530 and 5 more]; SOD1 [PMID 10889018, 11350187, 11675877, 12127151, 12237469, 12514262 and 17 more]; SP1 [PMID 19105596, 29058724]; SPP1 [PMID 29058724, 33491125]; SREBF2 [PMID 18032389, 29058724]; SRSF1 [PMID 11350187, 14985339, 15359738, 15467011, 15923132, 21336677 and 5 more]; STIP1 [PMID 11350187, 14985339, 15359738, 15467011, 15923132, 21336677 and 5 more]; SYT1 [PMID 11350187, 14985339, 15467011, 15923132, 16262243, 21336677 and 5 more]; TAC3 [PMID 11350187, 14985339, 15467011, 15923132, 21336677, 23345593 and 5 more]; TF [PMID 11350187, 14534351, 14985339, 15359738, 15467011, 15923132 and 9 more]; TKT [PMID 11350187, 14985339, 15359738, 15467011, 15923132, 21336677 and 5 more]; TNF [PMID 2107032, 7539275, 11350187, 11726202, 14985339, 15467011 and 12 more]; TNFRSF1A [PMID 15550384, 29058724, 33491125]; TNFSF13B [PMID 29058724, 33491125]; TP53 [PMID 10334203, 11275476, 11350187, 14985339, 15242773, 15467011 and 10 more].
ATP7A changes the state of TRAF6 [PMID 16354686, 29058724]; TTR [PMID 11350187, 14985339, 15467011, 15923132, 17630783, 21336677 and 6 more]; TUBB [PMID 11350187, 14985339, 15359738, 15467011, 15923132, 21336677 and 5 more]; UGDH [PMID 11350187, 14985339, 15359738, 15467011, 15923132, 21336677 and 5 more]; VCAM1 [PMID 28214884, 29058724]; VDAC1 [PMID 20937774, 28343033, 29058724]; VDAC2 [PMID 29058724, 29229420]; VEGFA [PMID 19910455, 29058724]; VIM [PMID 11350187, 14534351, 14985339, 15467011, 15923132, 21336677 and 5 more]; VTN [PMID 11350187, 14985339, 15467011, 15923132, 21336677, 23345593 and 5 more]; XBP1 [PMID 23885834, 29058724]; YWHAB [PMID 11350187, 14985339, 15359738, 15467011, 15923132, 21336677 and 5 more].
ATP7A controls consumption of Copper [PMID 16890543, 21646353]; menadione [PMID 29058724].
ATP7A controls expression of FLT1 [PMID 19205902].
ATP7A controls production of Copper [PMID 11350187, 14985339, 15467011, 15923132, 21336677, 23345593 and 4 more]; hydrogen peroxide [PMID 29058724]; melanins [PMID 11092760].
ATP7A has its expression controlled by MIR495; NOG [PMID 27188386].
ATP7A has its state changed by AKR1C3 [PMID 21242307, 21910479]; AKR7A2 [PMID 21242307, 21910479]; ALB [PMID 11961005, 21242307]; ALOX5 [PMID 10698703, 21242307]; AOC3 [PMID 16081681, 21242307]; APP [PMID 12192006, 21242307, 24276282]; ATOX1 [PMID 10841766, 16873374, 22577880, 23751120, 32278528]; ATP7B [PMID 10841766, 16549536, 16873374, 22577880, 24368744, 24522273 and 1 more]; CAT [PMID 7491977, 9825118, 11297530, 11641398, 18930813, 19231354 and 7 more]; CLDN3 [PMID 10841766, 16873374, 22577880, 23053666]; CLDN4 [PMID 10841766, 16873374, 22577880, 23053666]; CSF2 [PMID 21242307, 37871686]; CYP1A1 [PMID 21242307, 25061110]; CYP1A2 [PMID 21242307, 25061110]; CYP2C9 [PMID 21242307, 25061110]; CYP2D6 [PMID 21242307, 25061110]; CYP2E1 [PMID 21242307, 25061110]; CYP3A4 [PMID 21242307, 25061110]; CYP4A11 [PMID 21242307, 25061110]; DCXR [PMID 21242307, 28595002]; GPX1 [PMID 8824885, 21242307]; HTN3 [PMID 18975018, 21242307]; IAPP [PMID 21242307, 23793354]; IFNG [PMID 21242307, 24518246]; IGF1 [PMID 21242307, 22843358].
ATP7A has its state changed by IL13 [PMID 21242307, 24518246]; IL1B [PMID 10802230, 21242307]; INS [PMID 21242307, 22031853]; MTHFR [PMID 10841766, 16873374, 22577880, 24583748]; NQO1 [PMID 9343371, 15044633, 21242307]; POR [PMID 20561902, 21215309, 21242307, 25061110, 27558805, 29058724]; PRDX1 [PMID 21242307]; PRKCD [PMID 21242307, 25523949]; PRNP [PMID 17112476, 21242307]; SCO1 [PMID 10841766, 16873374, 21563821, 22577880]; SCO2 [PMID 10841766, 16873374, 21563821, 22577880, 23345593]; SELENBP1 [PMID 10841766, 16873374, 22577880, 23720494]; SIRT6 [PMID 21242307, 36356655]; SLC31A1 [PMID 10841766, 16873374, 22577880, 25594011, 32278528]; SLC31A2 [PMID 10841766, 16873374, 22577880, 24522273]; SLC45A4 [PMID 21242307, 29058724]; SMIM1 [PMID 10841766, 16873374, 22577880, 23720494]; SNCA [PMID 21242307]; SOD1 [PMID 8824885, 21242307]; SOD2 [PMID 10464329, 11297530, 12538496, 16162655, 16910777, 18930813 and 5 more]; TNF [PMID 7534305, 9374527, 10802230, 12723939, 19608869, 20978231 and 1 more]; VEGFA [PMID 21242307, 31162603].
ATP7A is affected by 1,1'-azobis(N,N-dimethylformamide) [PMID 21242307]; ATP [PMID 20964302]; Aflatoxin B2 alpha [PMID 30157460]; Copper [PMID 11092760, 11157799, 12221109, 12228238, 14998371, 17009961 and 9 more]; D-penicillamine [PMID 21242307]; Dithiothreitol [PMID 20566629]; FR900359 [PMID 37730182]; Lactic Acid [PMID 30851411]; N(alpha)-methyl-L-tryptophan [PMID 31054353]; N-ethylmaleimide [PMID 20566629]; Omeprazole [PMID 25337692]; Resveratrol [PMID 23557933]; Silver; aflatoxin B1 [PMID 27153756]; all-trans-retinoic acid [PMID 16012519, 21934132]; aristolochic acid A [PMID 33212167]; atrazine [PMID 22378314, 31315571]; bathocuproine disulfonic acid [PMID 11092760, 21242307]; benzo[a]pyrene [PMID 27901495]; benzo[e]pyrene [PMID 30157460]; bisphenol A [PMID 29275510, 30816183, 34947998]; brefeldin A [PMID 17510416]; butanal [PMID 26079696]; cadmium atom [PMID 24376830]; carboplatin [PMID 24150977].
ATP7A is affected by chromium(6+) [PMID 30690063]; cisplatin [PMID 24150977]; cobalt dichloride [PMID 23814049, 24614111]; copper(II) chloride [PMID 11092760, 20566629, 21242307]; copper(II) oxide [PMID 24815816]; copper(II) sulfate [PMID 24815816]; cyclosporin A [PMID 19770486, 25562108]; dioxygen [PMID 24614111]; dorsomorphin [PMID 27188386]; entinostat [PMID 26272509, 27188386]; estrogen [PMID 17109627]; ethyl methanesulfonate [PMID 23649840]; hexadecanoic acid [PMID 28073184]; hydrogen peroxide [PMID 21242307]; methapyrilene [PMID 30157460]; methyl methanesulfonate [PMID 23649840, 26011545]; methylmercury chloride [PMID 28001369]; monensin A [PMID 17510416]; oxaliplatin [PMID 16773204]; paclitaxel [PMID 20737486]; paraquat [PMID 34097952]; phorbol 13-acetate 12-myristate [PMID 19205902]; platinum molecular entity [PMID 14676106]; potassium chromate [PMID 22714537]; pyrrolidine dithiocarbamate [PMID 25070243].
ATP7A is affected by quercetin [PMID 21632981]; silicon dioxide [PMID 25895662]; trichostatin A [PMID 28542535]; valproic acid [PMID 19101580, 29154799].
ATP7A is in a complex with CLU.